Reaction: 1,2-Diacyl-sn-glycerol(18:2(9Z,12Z)/20:5(5Z,8Z,11Z,14Z,17Z)) + Phosphatidylethanolamine(18:2(9Z,12Z)/20:4(5Z,8Z,11Z,14Z)) = 1-18:2(9Z,12Z)-2-lysophosphatidylethanolamine + Triacylglycerol (18:2(9Z,12Z)/20:5(5Z,8Z,11Z,14Z,17Z)/20:4(5Z,8Z,11Z,14Z))
Not balanced or not checked.

The same reaction in each source database:
- BiGG: 1-18:2(9Z,12Z)-2-lysophosphatidylethanolamine + Triacylglycerol (18:2(9Z,12Z)/20:5(5Z,8Z,11Z,14Z,17Z)/20:4(5Z,8Z,11Z,14Z)) = 1,2-Diacyl-sn-glycerol(18:2(9Z,12Z)/20:5(5Z,8Z,11Z,14Z,17Z)) + Phosphatidylethanolamine(18:2(9Z,12Z)/20:4(5Z,8Z,11Z,14Z))

Names: Phospholipid: diacylglycerol acyltransferase (18:2(9Z,12Z)/20:5(5Z,8Z,11Z,14Z,17Z)/20:4(5Z,8Z,11Z,14Z))

Source identifiers: BiGG PLDAGAT_LNA_EPA_ARA_PE_13_c
MetaNetX MNXR161527
